MNXR113661: Cystathionine gamma-lyase

Reaction: L-homocysteine + O-acetyl-L-serine = H(+) + acetate + L,L-cystathionine
Mass and charge balanced.
Compounds:
- L-homocysteine (MNXM123; chebi:58199), C4H9NO2S, charge 0, SMILES [NH3+][C@@H](CCS)C(=O)[O-]
- O-acetyl-L-serine (MNXM418; chebi:58340), C5H9NO4, charge 0, SMILES CC(=O)OC[C@H]([NH3+])C(=O)[O-]
- H(+) (MNXM1; mnx:PROTON), H, charge 1, SMILES [H+]
- acetate (MNXM26; chebi:30089), C2H3O2, charge -1, SMILES CC(=O)[O-]
- L,L-cystathionine (MNXM319; chebi:58161), C7H14N2O4S, charge 0, SMILES [NH3+][C@@H](CCSC[C@H]([NH3+])C(=O)[O-])C(=O)[O-]
EC numbers: 2.5.1.134 (cystathionine beta-synthase (O-acetyl-L-serine))

The same reaction in each source database:
- BiGG CYSGL (Cystathionine gamma-lyase): Acetate + L-Cystathionine + H+ = O-Acetyl-L-serine + L-Homocysteine
- KEGG R10305 (O3-acetyl-L-serine:L-homocysteine S-(2-amino-2-carboxyethyl)transferase): O-Acetyl-L-serine + L-Homocysteine <=> L-Cystathionine + Acetate
- MetaCyc RXN-17600: O-acetyl-L-serine + L-homocysteine => L-cystathionine + acetate + H+
- Rhea 32743: O-acetyl-L-serine + L-homocysteine = L,L-cystathionine + acetate + H(+)
- SABIO-RK 15389: L-Homocysteine + O-Acetyl-L-serine = Acetate + L-Cystathionine
- ModelSEED rxn40142 (O3-acetyl-L-serine:L-homocysteine S-(2-amino-2-carboxyethyl)transferase): Homocysteine + O-Acetyl-L-serine = Acetate + H+ + L-Cystathionine
